COQ2, coenzyme Q2 4-hydroxybenzoate polyprenyltransferase (Homo sapiens)

Lipid-related gene in the LIPID MAPS Proteome Database (LMP004370). Gene ID 27235. UniProt Q96H96.

Synonyms: CL640; COQ10D1; MSA1
Alternate names: 4-hydroxybenzoate polyprenyltransferase, mitochondrial; PHB:polyprenyltransferase; coenzyme Q2 homolog, prenyltransferase; para-hydroxybenzoate-polyprenyltransferase, mitochondrial
Map Location: 4q21.23
EC Number: 2.5.1.39
Summary: This gene encodes an enzyme that functions in the final steps in the biosynthesis of CoQ (ubiquinone), a redox carrier in the mitochondrial respiratory chain and a lipid-soluble antioxidant. This enzyme, which is part of the coenzyme Q10 pathway, catalyzes the prenylation of parahydroxybenzoate with an all-trans polyprenyl group. Mutations in this gene cause coenzyme Q10 deficiency, a mitochondrial encephalomyopathy, and also COQ2 nephropathy, an inherited form of mitochondriopathy with primary renal involvement. [provided by RefSeq, Oct 2009]
Catalytic Activity: A polyprenyl diphosphate + 4-hydroxybenzoate = diphosphate + a 4-hydroxy-3-polyprenylbenzoate.
Disease: Coenzyme Q10 deficiency, primary, 1 (COQ10D1) [MIM
Disease: Multiple system atrophy 1 (MSA1) [MIM
Function: Catalyzes the prenylation of para-hydroxybenzoate (PHB) with an all-trans polyprenyl group. Mediates the second step in the final reaction sequence of coenzyme Q (CoQ) biosynthesis, which is the condensation of the polyisoprenoid side chain with PHB.
Pathway: Cofactor biosynthesis; ubiquinone biosynthesis.
Similarity: Belongs to the UbiA prenyltransferase family.
Subcellular Location: Mitochondrion membrane ; Multi- pass membrane protein .
Tissue Specificity: Widely expressed. Present in all of the tissues tested. Expressed at higher level in skeletal muscle, adrenal glands and the heart.
KEGG pathways: Ubiquinone and other terpenoid-quinone biosynthesis
Reactome pathways: Mitochondrial protein import; Ubiquinol biosynthesis
GO function: 4-hydroxybenzoate decaprenyltransferase activity (IEA); 4-hydroxybenzoate nonaprenyltransferase activity (IEA)
GO process: cell death (IEA); glycerol metabolic process (IGI); isoprenoid biosynthetic process (IEA); small molecule metabolic process (TAS); ubiquinone biosynthetic process (IDA)
GO component: integral component of membrane (IEA); mitochondrial inner membrane (TAS)
Domains: 4-hydroxybenzoate polyprenyl transferase; UbiA prenyltransferase family